Candidate Homo sapiens genes, from OCR of the figure and alias matching: NAPRT, NRK, NMNAT3, SIRT7, SIRT2, SIRT1, SIRT6, SIRT3, SIRT4, SIRT5, PARP1, CD38, NMNAT1, NMNAT2

Caption: Overview of the compartmentalized NAD+ metabolome in humans. NAD+ is synthesized via two major pathways: the de novo biosynthesis pathway from tryptophan (Trp), and the salvage pathway from various extracellular and intracellular precursors including nicotinic acid (NA), NA riboside (NAR), nicotinamide (NAM), and NAM riboside (NR). The precursors can cross cell membrane via different transporters, including solute carrier (SLC) transporters for Trp and NA, and equilibrative nucleoside transporters (ENTs) for NAR and NR. In the de novo synthesis pathway, Trp is degraded to quinolinic acid (QA), which can be converted to NA mononucleotide (NAMN) by quinolinic acid phosphoribosyltransferase (QAPRT). In the salvage synthesis pathway, NA and NR can be converted to their corresponding mononucleotides NAMN and nicotinamide mononucleotide (NMN) by nicotinic acid phosphoribosyltransferase (NAPRT) and nicotinamide phosphoribosyltransferase (NAMPT), respectively. NAMN and NMN can also be generated from phosphorylation of the nucleosides, NAR and NR, by NR kinases (NRKs). NMN may be generated from NAM by extracellular NAMPT (eNAMPT), although the secretion and function eNAMPT has not been elucidated, and whether or not NMN can enter cells is a subject of some debate in the field. The formation of dinucleotide NAAD or NAD+ from NAMN or NMN is catalyzed by nicotinamide mononucleotide adenylyltransferases (NMNATs). Human NMNAT comprises three isoforms that are localized in the nucleus (NMNAT1), cytosol (NMNAT2), and mitochondria (NMNAT3), although the presence and function of NMNAT3 is still under question. In cytosol, NAD+ can be reduced to NADH in glycolysis, and electrons from NADH can enter the mitochondrial electron transport chain (ETC) via glycerol-3-phosphate shuttle or malate-aspartate shuttle. NADH is oxidized to NAD+ when pyruvate is converted to lactate by lactate dehydrogenase (LDH). In mitochondria, NAD+ is reduced to NADH by tricarboxylic acid (TCA) cycle, and can be regenerated from NADH by the ETC complex I. Whether NAD+ or its precursors can enter mitochondria is still unclear. Cytosolic and mitochondrial NAD+ can be converted to NADP+ by cytosol NAD+ kinase (cNADK) and mitochondrial NADK (mNADK), respectively. NAD+ is consumed by poly (ADP-ribose) polymerases (PARPs) and sirtuins (SIRTs) at different subcellular compartments. Intracellular NAD+ is released from cells through connexin 43 (Cx43) and possibly pannexin (Panx) hemi channels. Extracellular NAD+ can be degraded by membrane-bound glycohydrolases CD38/CD157 to cyclic ADP-ribose (cADPR) and ADPR, or by CD73 to NMN and further to NR. Extracellular NAD+ can modulate inflammatory response by activation of P2X7 and P2Y11 purinergic receptors.
Paper: Subcellular compartmentalization of NAD+ and its role in cancer: A sereNADe of metabolic melodies. Yi Zhu, et al. Pharmacol Ther. ;200:27-41. PMC7010080, F1
Pathway figure: Compartmentalized NAD+ metabolome in humans
